Data on one enzyme class from the literature (BRENDA) (part 4 of 6)
Reaction: a 3-oxo-5alpha-steroid + acceptor = a 3-oxo-DELTA4-steroid + reduced acceptor
IC50 in Homo sapiens: 0.000014 mM for (3beta)-6,20-dioxopregna-4,16-dien-3-yl 3-chloropropanoate (pH not specified in the publication, temperature not specified in the publication) [Aggarwal 2010a]; 0.0000143 mM for 6,8-dimethyl-1,2,5,6-tetrahydro-3H-pyrido[1,2-a]quinolin-3-one (pH not specified in the publication, temperature not specified in the publication) [Aggarwal 2010a]; 0.000015 mM for (4aR,6aS,7S)-4a,6a-dimethyl-2,5-dioxo-N-phenylhexadecahydro-1H-indeno[5,4-f]quinoline-7-carboxamide (pH not specified in the publication, temperature not specified in the publication) [Aggarwal 2010a]; 0.000016 mM for (4aR,6aS,11aR)-1,4a,6a,10-tetramethyl-2-oxo-N-(4,4,4-trifluoro-3-oxobutan-2-yl)-2,4a,4b,5,6,6a,7,8,9,9a,9b,10,11,11a-tetradecahydro-1H-indeno[5,4-f]quinoline-7-carboxamide (pH not specified in the publication, temperature not specified in the publication) [Aggarwal 2010a]; 0.0000169 mM for N-octyl-N-[(4aR,6aS,7S,11aR)-1,4a,6a-trimethyl-2-oxohexadecahydro-1H-indeno[5,4-f]quinolin-7-yl]formamide (pH not specified in the publication, temperature not specified in the publication) [Aggarwal 2010a]; 0.000017 mM for (4aR,10bR)-8-chloro-4,10b-dimethyl-1,4,4a,5,6,10b-hexahydrobenzo[f]quinolin-3(2H)-one (pH not specified in the publication, temperature not specified in the publication) [Aggarwal 2010a]; 0.0000184 mM for N-octyl-N-[(4aR,6aS,7S,11aR)-1,4a,6a-trimethyl-2-oxohexadecahydro-1H-indeno[5,4-f]quinolin-7-yl]formamide (pH not specified in the publication, temperature not specified in the publication) [Aggarwal 2010a]; 0.00002 mM for tricyclo[3.3.1.13,7]dec-2-yl (1S,9aR,11aS)-9a,11a-dimethyl-7-oxo-2,3,3a,3b,4,5,7,8,9,9a,9b,10,11,11a-tetradecahydro-1H-cyclopenta[i]phenanthridine-1-carboxylate (pH not specified in the publication, temperature not specified in the publication) [Aggarwal 2010a]; 0.00002 mM for 4,8-dimethyl-1,2,5,6-tetrahydro-3H-pyrido[1,2-a]quinolin-3-one (pH not specified in the publication, temperature not specified in the publication) [Aggarwal 2010a]; 0.00002 mM for (4aS,6aS,7S,11aS)-4a,6a-dimethyl-2-oxo-N-phenyl-2,3,4,4a,5,6,6a,7,8,9,9a,10,11,11a-tetradecahydro-1H-indeno[4,5-h]isoquinoline-7-carboxamide (pH not specified in the publication, temperature not specified in the publication) [Aggarwal 2010a]; 0.00002 mM for (4aR,6aS,7S)-N,4a,6a-trimethyl-2,5-dioxo-N-phenyl-2,4a,4b,5,6,6a,7,8,9,9a,9b,10,11,11a-tetradecahydro-1H-indeno[5,4-f]quinoline-7-carboxamide (pH not specified in the publication, temperature not specified in the publication) [Aggarwal 2010a]
IC50 in Homo sapiens: 0.00002 mM for (4aR,6aS,7S)-N-[2,5-bis(trifluoromethyl)phenyl]-1,4a,6a-trimethyl-2,5-dioxo-2,4a,4b,5,6,6a,7,8,9,9a,9b,10,11,11a-tetradecahydro-1H-indeno[5,4-f]quinoline-7-carboxamide (pH not specified in the publication, temperature not specified in the publication) [Aggarwal 2010a]; 0.00002 mM for (1S,9aR,11aS)-N-[bis(4-chlorophenyl)methyl]-9a,11a-dimethyl-7-oxo-2,3,3a,3b,4,5,7,8,9,9a,9b,10,11,11a-tetradecahydro-1H-cyclopenta[i]phenanthridine-1-carboxamide (pH not specified in the publication, temperature not specified in the publication) [Aggarwal 2010a]; 0.00002 mM for (1S,9aR,11aS)-N-(dicyclohexylmethyl)-9a,11a-dimethyl-7-oxo-2,3,3a,3b,4,5,7,8,9,9a,9b,10,11,11a-tetradecahydro-1H-cyclopenta[i]phenanthridine-1-carboxamide (pH not specified in the publication, temperature not specified in the publication) [Aggarwal 2010a]; 0.000023 mM for [4-(4-phenoxybenzoyl)phenyl]acetic acid (pH not specified in the publication, temperature not specified in the publication) [Aggarwal 2010a]; 0.000023 mM for 4-[3-([(2R)-2-methyl-2-[4-(2-methylpropyl)phenyl]-1,3-benzodioxol-5-yl]carbonyl)-1H-indol-1-yl]butanoic acid (pH not specified in the publication, temperature not specified in the publication) [Aggarwal 2010a]; 0.0000242 mM for 3-butyl-1-cyclopropyl-1-[(4aR,6aS,7S,11aR)-1,4a,6a-trimethyl-2-oxo-2,4a,4b,5,6,6a,7,8,9,9a,9b,10,11,11a-tetradecahydro-1H-indeno[5,4-f]quinolin-7-yl]urea (pH not specified in the publication, temperature not specified in the publication) [Aggarwal 2010a]; 0.0000246 mM for (4aS,6aS,7S,11aS)-4a,6a-dimethyl-2-oxo-N-phenyl-2,3,4,4a,5,6,6a,7,8,9,9a,10,11,11a-tetradecahydro-1H-indeno[4,5-h]isoquinoline-7-carboxamide (pH not specified in the publication, temperature not specified in the publication) [Aggarwal 2010a]; 0.000025 mM for 4-[3-([(2R)-2-methyl-2-[4-(2-methylpropyl)phenyl]-1,3-benzodioxol-5-yl]carbonyl)-1H-indol-1-yl]butanoic acid (pH not specified in the publication, temperature not specified in the publication) [Aggarwal 2010a]; 0.0000252 mM for (4aS,6aS,7S,11aS)-4a,6a-dimethyl-7-[methyl(phenyl)carbamoyl]-2-oxo-2,3,4,4a,5,6,6a,7,8,9,9a,10,11,11a-tetradecahydro-1H-indeno[4,5-h]isoquinolinium (pH not specified in the publication, temperature not specified in the publication) [Aggarwal 2010a]; 0.000026 mM for (17beta)-17-[di(propan-2-yl)carbamoyl]-4-fluoroandrost-3-ene-3-carboxylic acid (pH not specified in the publication, temperature not specified in the publication) [Aggarwal 2010a]; 0.000027 mM for [4-[4-(4-bromophenoxy)benzoyl]phenyl]acetic acid (pH not specified in the publication, temperature not specified in the publication) [Aggarwal 2010a]
IC50 in Homo sapiens: 0.0000273 mM for 1-cyclopropyl-3-ethyl-1-[(4aR,6aS,7S,11aR)-1,4a,6a-trimethyl-2-oxohexadecahydro-1H-indeno[5,4-f]quinolin-7-yl]urea (pH not specified in the publication, temperature not specified in the publication) [Aggarwal 2010a]; 0.00003 mM for epristeride (pH not specified in the publication, temperature not specified in the publication) [Aggarwal 2010a]; 0.00003 mM for (4aR,6aS,7S)-1,4a,6a-trimethyl-2,5-dioxo-N-phenyl-2,4a,4b,5,6,6a,7,8,9,9a,9b,10,11,11a-tetradecahydro-1H-indeno[5,4-f]quinoline-7-carboxamide (pH not specified in the publication, temperature not specified in the publication) [Aggarwal 2010a]; 0.00003 mM for (1S,9aR,11aS)-N-(diphenylmethyl)-9a,11a-dimethyl-7-oxo-2,3,3a,3b,4,5,7,8,9,9a,9b,10,11,11a-tetradecahydro-1H-cyclopenta[i]phenanthridine-1-carboxamide (pH not specified in the publication, temperature not specified in the publication) [Aggarwal 2010a]; 0.00003 mM for (17beta)-17-[di(propan-2-yl)carbamoyl]androst-3-ene-3-carboxylic acid (pH not specified in the publication, temperature not specified in the publication) [Aggarwal 2010a]; 0.00003 mM for 8-chloro-4-methyl-1,4,5,6-tetrahydrobenzo[f]quinolin-3(2H)-one (pH not specified in the publication, temperature not specified in the publication) [Aggarwal 2010a]; 0.0000315 mM for 3-cyclohexyl-1-cyclopropyl-1-[(4aR,6aS,7S,11aR)-1,4a,6a-trimethyl-2-oxohexadecahydro-1H-indeno[5,4-f]quinolin-7-yl]urea (pH not specified in the publication, temperature not specified in the publication) [Aggarwal 2010a]; 0.000032 mM for (17beta)-17-[di(propan-2-yl)carbamoyl]-6-fluoroandrosta-3,5-diene-3-carboxylic acid (pH not specified in the publication, temperature not specified in the publication) [Aggarwal 2010a]; 0.000033 mM for 6-bromo-3,20-dioxopregna-4,6-dien-17-yl acetate (pH not specified in the publication, temperature not specified in the publication) [Aggarwal 2010a, Aggarwal 2010b]; 0.000035 mM for (17beta)-17-[di(propan-2-yl)carbamoyl]-4-methylandrosta-3,5-diene-3-carboxylic acid (pH not specified in the publication, temperature not specified in the publication) [Aggarwal 2010a]; 0.000035 mM for (4aR,10bR)-8-fluoro-4-methyl-1,4,4a,5,6,10b-hexahydrobenzo[f]quinolin-3(2H)-one (pH not specified in the publication, temperature not specified in the publication) [Aggarwal 2010a]; 0.000035 mM for (4aR,10bR)-8-bromo-4-methyl-1,4,4a,5,6,10b-hexahydrobenzo[f]quinolin-3(2H)-one (pH not specified in the publication, temperature not specified in the publication) [Aggarwal 2010a]; 0.000036 mM for (22R,S)-N-(1,1,1-trifluoro-2-phenylprop-2-yl)-3-oxo-4-aza-5-androst-1-ene-17-carboxamide (pH not specified in the publication, temperature not specified in the publication) [Aggarwal 2010a]
IC50 in Homo sapiens: 0.00004 mM for (1S,9aR,11aS)-N,N-diethyl-6,9a,11a-trimethyl-7-oxo-2,3,3a,3b,4,5,7,8,9,9a,9b,10,11,11a-tetradecahydro-1H-cyclopenta[i]phenanthridine-1-carboxamide (pH not specified in the publication, temperature not specified in the publication) [Aggarwal 2010a]; 0.00004 mM for 4-[3-(4-[(1R)-1-[4-(2-methylpropyl)phenyl]ethoxy]benzoyl)-1H-indol-1-yl]butanoic acid (pH not specified in the publication, temperature not specified in the publication) [Aggarwal 2010a]; 0.0000401 mM for (5aR,9aR,11aS)-1-(3,3-dimethylbutanoyl)-9a,11a-dimethylhexadecahydro-7H-indolo[5,4-f]quinolin-7-one (pH not specified in the publication, temperature not specified in the publication) [Aggarwal 2010a]; 0.000041 mM for (4aR,6aS,7S,11aR)-N-cyclohexyl-N-(cyclohexylacetyl)-1,4a,6a-trimethyl-2-oxohexadecahydro-1H-indeno[5,4-f]quinoline-7-carboxamide (pH not specified in the publication, temperature not specified in the publication) [Aggarwal 2010a]; 0.000041 mM for 17beta-N-(2,5-bis(trifluoromethyl)-phenyl)-3-oxo-4-aza-5alpha-androst-1-ene-17-carboxamide (pH not specified in the publication, temperature not specified in the publication) [Aggarwal 2010a]; 0.000049 mM for 8-chloro-1,2,5,6-tetrahydro-3H-pyrido[1,2-a]quinolin-3-one (pH not specified in the publication, temperature not specified in the publication) [Aggarwal 2010a]; 0.00005 mM for 4-[2-(6-[[bis(4-fluorophenyl)methyl]carbamoyl]-1-benzofuran-2-yl)phenoxy]butanoic acid (pH not specified in the publication, temperature not specified in the publication) [Aggarwal 2010a]; 0.00005 mM for 4-cyanoprogesterone (pH not specified in the publication, temperature not specified in the publication) [Aggarwal 2010a]; 0.00005 mM for (4aR,6aS,7S)-N,1,4a,6a-tetramethyl-2,5-dioxo-N-phenyl-2,4a,4b,5,6,6a,7,8,9,9a,9b,10,11,11a-tetradecahydro-1H-indeno[5,4-f]quinoline-7-carboxamide (pH not specified in the publication, temperature not specified in the publication) [Aggarwal 2010a]; 0.00005 mM for (17beta)-17-[di(propan-2-yl)carbamoyl]estra-3,5-diene-3-carboxylic acid (pH not specified in the publication, temperature not specified in the publication) [Aggarwal 2010a]; 0.000051 mM for N-[1,1,1-trifluoro-2-oxobut-3-yl]-3-oxo-4-aza-5-androst-1-ene-17-carboxamide (pH not specified in the publication, temperature not specified in the publication) [Aggarwal 2010a]; 0.000051 mM for (1S,9aR,11aS)-6-chloro-N,N-diethyl-9a,11a-dimethyl-7-oxo-2,3,3a,3b,4,5,7,8,9,9a,9b,10,11,11a-tetradecahydro-1H-cyclopenta[i]phenanthridine-1-carboxamide (pH not specified in the publication, temperature not specified in the publication) [Aggarwal 2010a]
IC50 in Homo sapiens: 0.000052 mM for (9aR,11aS)-1-(3,3-dimethylbutanoyl)-6,9a,11a-trimethyl-1,2,3,3a,3b,4,6,8,9,9a,9b,10,11,11a-tetradecahydro-7H-indolo[5,4-f]quinolin-7-one (pH not specified in the publication, temperature not specified in the publication) [Aggarwal 2010a]; 0.000055 mM for (4aR,6aS,7S,11aR)-1,4a,6a-trimethyl-N-(3-methylbutanoyl)-2-oxo-N-(propan-2-yl)hexadecahydro-1H-indeno[5,4-f]quinoline-7-carboxamide (pH not specified in the publication, temperature not specified in the publication) [Aggarwal 2010a]; 0.000055 mM for (4aR,6aS,7S,11aR)-N-(3,3-dimethylpentanoyl)-1,4a,6a-trimethyl-N-(2-methylbutan-2-yl)-2-oxohexadecahydro-1H-indeno[5,4-f]quinoline-7-carboxamide (pH not specified in the publication, temperature not specified in the publication) [Aggarwal 2010a]; 0.000058 mM for 8-chloro-1,2,5,6,7,8,9,10-octahydro-3H-pyrido[1,2-a]quinolin-3-one (pH not specified in the publication, temperature not specified in the publication) [Aggarwal 2010a]; 0.000059 mM for (4aR,10bR)-8-(furan-2-yl)-4,10b-dimethyl-1,4,4a,5,6,10b-hexahydrobenzo[f]quinolin-3(2H)-one (pH not specified in the publication, temperature not specified in the publication) [Aggarwal 2010a]; 0.00006 mM for [4-(biphenyl-4-yloxy)phenyl]acetic acid (pH not specified in the publication, temperature not specified in the publication) [Aggarwal 2010a]; 0.00006 mM for 8-bromo-4-methyl-1,4,5,6-tetrahydrobenzo[f]quinolin-3(2H)-one (pH not specified in the publication, temperature not specified in the publication) [Aggarwal 2010a]; 0.00006 mM for (4aR,10bR)-8-chloro-1,4,4a,5,6,10b-hexahydrobenzo[f]quinolin-3(2H)-one (pH not specified in the publication, temperature not specified in the publication) [Aggarwal 2010a]; 0.000067 mM for 4-(1-benzyl-1H-indol-5-yl)benzoic acid (pH not specified in the publication, temperature not specified in the publication) [Aggarwal 2010a]; 0.000071 mM for 4'-[2-[di(propan-2-yl)amino]-2-oxoethoxy]-3',5'-di(propan-2-yl)biphenyl-4-carboxylic acid (pH not specified in the publication, temperature not specified in the publication) [Aggarwal 2010a]; 0.000073 mM for 3-chloro-4-([1-(4-phenoxybenzoyl)-1H-indol-5-yl]oxy)benzoic acid (pH not specified in the publication, temperature not specified in the publication) [Aggarwal 2010a]; 0.000097 mM for (1S,9aR,11aS)-6-bromo-N,N-diethyl-9a,11a-dimethyl-7-oxo-2,3,3a,3b,4,5,7,8,9,9a,9b,10,11,11a-tetradecahydro-1H-cyclopenta[i]phenanthridine-1-carboxamide (pH not specified in the publication, temperature not specified in the publication) [Aggarwal 2010a]
IC50 in Homo sapiens: 0.0001 mM for N-propyl-N-[(4aR,6aS,7S,11aR)-1,4a,6a-trimethyl-2-oxohexadecahydro-1H-indeno[5,4-f]quinolin-7-yl]formamide (above, pH not specified in the publication, temperature not specified in the publication) [Aggarwal 2010a]; 0.0001 mM for N-pentyl-N-[(4aR,6aS,7S,11aR)-1,4a,6a-trimethyl-2-oxohexadecahydro-1H-indeno[5,4-f]quinolin-7-yl]formamide (above, pH not specified in the publication, temperature not specified in the publication) [Aggarwal 2010a]; 0.0001 mM for N-(3-methylbutyl)-N-[(4aR,6aS,7S,11aR)-1,4a,6a-trimethyl-2-oxohexadecahydro-1H-indeno[5,4-f]quinolin-7-yl]formamide (above, pH not specified in the publication, temperature not specified in the publication) [Aggarwal 2010a]; 0.0001 mM for N-(3,3-dimethylbutyl)-N-[(4aR,6aS,7S,11aR)-1,4a,6a-trimethyl-2-oxohexadecahydro-1H-indeno[5,4-f]quinolin-7-yl]formamide (above, pH not specified in the publication, temperature not specified in the publication) [Aggarwal 2010a]; 0.000107 mM for 1-methyl-5-[4-[(E)-2-phenylethenyl]phenyl]piperidin-2-one (pH not specified in the publication, temperature not specified in the publication) [Aggarwal 2010a]; 0.00012 mM for (4aS,6aS,7S,11aS)-N,N-di(1H-indol-1-yl)-4a,6a-dimethyl-2-oxo-2,3,4,4a,5,6,6a,7,8,9,9a,10,11,11a-tetradecahydro-1H-indeno[4,5-h]isoquinoline-7-carboxamide (pH not specified in the publication, temperature not specified in the publication) [Aggarwal 2010a]; 0.00012 mM for (4aR,6aS,7S)-N,1,4a,6a-tetramethyl-2,5-dioxo-N-phenyl-2,4a,4b,5,6,6a,7,8,9,9a,9b,10,11,11a-tetradecahydro-1H-indeno[5,4-f]quinoline-7-carboxamide (pH not specified in the publication, temperature not specified in the publication) [Aggarwal 2010a]; 0.000125 mM for (4aR,6aR)-1,4a,6a,10-tetramethyl-7-(6-methylheptan-2-yl)-1,4a,4b,5,6,6a,7,8,9,9a,9b,10,11,11a-tetradecahydro-2H-indeno[5,4-f]quinolin-2-one (pH not specified in the publication, temperature not specified in the publication) [Aggarwal 2010a]; 0.000137 mM for 4,8-dimethyl-1,2,5,6-tetrahydro-3H-pyrido[1,2-a]quinolin-3-one (pH not specified in the publication, temperature not specified in the publication) [Aggarwal 2010a]; 0.000147 mM for (4aR,6aR)-1,4a,6a,10-tetramethyl-7-(6-methylheptan-2-yl)-1,3,4,4a,4b,5,6,6a,7,8,9,9a,9b,10-tetradecahydro-2H-indeno[5,4-f]quinolin-2-one (pH not specified in the publication, temperature not specified in the publication) [Aggarwal 2010a]; 0.00015 mM for methyl(1S,9aR,11aS)-9a,11a-dimethyl-7-oxo-2,3,3a,3b,4,5,7,8,9,9a,9b,10,11,11a-tetradecahydro-1H-cyclopenta[i]phenanthridine-1-carboxylate (pH not specified in the publication, temperature not specified in the publication) [Aggarwal 2010a]
IC50 in Homo sapiens: 0.000152 mM for 7-[(E)-2-phenylethenyl]-9,10-dihydrophenanthrene-2-carboxylic acid (pH not specified in the publication, temperature not specified in the publication) [Aggarwal 2010a]; 0.000154 mM for (4aR,6aS,7S,11aR)-4a,6a-dimethyl-2-oxo-N-(4,4,4-trifluoro-3-oxobutan-2-yl)-2,4a,4b,5,6,6a,7,8,9,9a,9b,10,11,11a-tetradecahydro-1H-indeno[5,4-f]quinoline-7-carboxamide (pH not specified in the publication, temperature not specified in the publication) [Aggarwal 2010a]; 0.000174 mM for (5aR,9aR,11aS)-1-(3,3-dimethylbutanoyl)-6,9a,11a-trimethyl-1,2,3,3a,3b,4,5,5a,6,9a,9b,10,11,11a-tetradecahydro-7H-indolo[5,4-f]quinolin-7-one (pH not specified in the publication, temperature not specified in the publication) [Aggarwal 2010a]; 0.000176 mM for 8-methyl-1,2,5,6-tetrahydro-3H-pyrido[1,2-a]quinolin-3-one (pH not specified in the publication, temperature not specified in the publication) [Aggarwal 2010a]; 0.00018 mM for (1S,9aR,11aS)-N,N-diethyl-5,9a,11a-trimethyl-7-oxo-2,3,3a,3b,4,5,7,8,9,9a,9b,10,11,11a-tetradecahydro-1H-cyclopenta[i]phenanthridine-1-carboxamide (pH not specified in the publication, temperature not specified in the publication) [Aggarwal 2010a]; 0.000183 mM for (4aR,10bR)-8-chloro-4,10b-dimethyl-1,4,4a,5,6,10b-hexahydrobenzo[f]quinoline-3(2H)-thione (pH not specified in the publication, temperature not specified in the publication) [Aggarwal 2010a]; 0.000192 mM for (17beta)-N-tert-butyl-4-chloro-3-oxoandrost-4-ene-17-carboxamide (pH not specified in the publication, temperature not specified in the publication) [Aggarwal 2010a]; 0.0002 mM for 6-[4-(N,N-diisopropylamino-carbonyl)phenyl]naphthalene-2-carboxylic acid (pH not specified in the publication, temperature not specified in the publication) [Aggarwal 2010a]; 0.000204 mM for 8-chloro-1-methyl-1,2,5,6-tetrahydro-3H-pyrido[1,2-a]quinolin-3-one (pH not specified in the publication, temperature not specified in the publication) [Aggarwal 2010a]; 0.00021 mM for (4aR,6aS,7S)-1,4a,6a-trimethyl-2,5-dioxo-N-phenyl-2,4a,4b,5,6,6a,7,8,9,9a,9b,10,11,11a-tetradecahydro-1H-indeno[5,4-f]quinoline-7-carboxamide (pH not specified in the publication, temperature not specified in the publication) [Aggarwal 2010a]; 0.000212 mM for (4aR,6aS,7S,11aR)-N-cyclohexyl-N-(cyclohexylacetyl)-1,4a,6a-trimethyl-2-oxohexadecahydro-1H-indeno[5,4-f]quinoline-7-carboxamide (pH not specified in the publication, temperature not specified in the publication) [Aggarwal 2010a]; 0.000212 mM for (4aR,6aS,7S,11aR)-N-(3,3-dimethylpentanoyl)-1,4a,6a-trimethyl-N-(2-methylbutan-2-yl)-2-oxohexadecahydro-1H-indeno[5,4-f]quinoline-7-carboxamide (pH not specified in the publication, temperature not specified in the publication) [Aggarwal 2010a]
IC50 in Homo sapiens: 0.000218 mM for (4aR,6aR)-1,4a,6a-trimethyl-7-(6-methylheptan-2-yl)hexadecahydro-2H-indeno[5,4-f]quinolin-2-one (pH not specified in the publication, temperature not specified in the publication) [Aggarwal 2010a]; 0.000247 mM for (7aS,8S,12aR)-8-[benzyl(phenyl)amino]-7a-methyl-5a,6,7,7a,8,9,10,10a,10b,11,12,12a-dodecahydrocyclopenta[f]pyrido[1,2-a]quinolin-2(1H)-one (pH not specified in the publication, temperature not specified in the publication) [Aggarwal 2010a]; 0.000262 mM for (4aR,6aS,11aR)-N-(2-cyanopropan-2-yl)-1,4a,6a,10-tetramethyl-2-oxo-2,4a,4b,5,6,6a,7,8,9,9a,9b,10,11,11a-tetradecahydro-1H-indeno[5,4-f]quinoline-7-carboxamide (pH not specified in the publication, temperature not specified in the publication) [Aggarwal 2010a]; 0.000279 mM for (7aS,8S,12aR)-7a-methyl-8-(phenylamino)-5a,6,7,7a,8,9,10,10a,10b,11,12,12a-dodecahydrocyclopenta[f]pyrido[1,2-a]quinolin-2(1H)-one (pH not specified in the publication, temperature not specified in the publication) [Aggarwal 2010a]; 0.000298 mM for (4aR,6aR)-4a,6a,10-trimethyl-7-(6-methylheptan-2-yl)-1,4a,4b,5,6,6a,7,8,9,9a,9b,10,11,11a-tetradecahydro-2H-indeno[5,4-f]quinolin-2-one (pH not specified in the publication, temperature not specified in the publication) [Aggarwal 2010a]; 0.0003 mM for (21E)-21-(hydroxyimino)pregn-4-en-3-one (pH not specified in the publication, temperature not specified in the publication) [Aggarwal 2010a]; 0.0003 mM for 17beta-(N-tert-butylcarbamoyl)-4-aza-5alpha-androst-1-en-3-one (pH not specified in the publication, temperature not specified in the publication) [Aggarwal 2010a]; 0.0003 mM for finasteride (type I 5alpha-reductase, pH not specified in the publication, temperature not specified in the publication) [Aggarwal 2010a]; 0.000302 mM for 1-methyl-5-[4-[(E)-phenyldiazenyl]phenyl]piperidin-2-one (pH not specified in the publication, temperature not specified in the publication) [Aggarwal 2010a]; 0.000318 mM for (7aR,9aS,10S)-N,N-diethyl-7a,9a-dimethyl-5-oxo-1,2,3,5,6,7,7a,7b,8,9,9a,10,11,12,12a,12b-hexadecahydrobenzo[b]indeno[5,4-d]azepine-10-carboxamide (pH not specified in the publication, temperature not specified in the publication) [Aggarwal 2010a]; 0.00033 mM for (4aR,6aR)-10-ethyl-1,4a,6a-trimethyl-7-(6-methylheptan-2-yl)hexadecahydro-2H-indeno[5,4-f]quinolin-2-one (pH not specified in the publication, temperature not specified in the publication) [Aggarwal 2010a]; 0.00034 mM for 4-[2-(6-[[bis(4-fluorophenyl)methyl]carbamoyl]-1-benzofuran-2-yl)phenoxy]butanoic acid (pH not specified in the publication, temperature not specified in the publication) [Aggarwal 2010a]
IC50 in Homo sapiens: 0.00034 mM for 7-[(E)-2-phenylethenyl]-9,10-dihydrophenanthrene-2-carboxylic acid (pH not specified in the publication, temperature not specified in the publication) [Aggarwal 2010a]; 0.00035 mM for (4aS,6aS,7S,11aS)-4a,6a-dimethyl-7-[methyl(phenyl)carbamoyl]-2-oxo-2,3,4,4a,5,6,6a,7,8,9,9a,10,11,11a-tetradecahydro-1H-indeno[4,5-h]isoquinolinium (pH not specified in the publication, temperature not specified in the publication) [Aggarwal 2010a]; 0.000377 mM for (10bR)-8-chloro-4,10b-dimethyl-1,4,6,10b-tetrahydrobenzo[f]quinoline-3(2H)-thione (pH not specified in the publication, temperature not specified in the publication) [Aggarwal 2010a]; 0.00038 mM for 4-[4-(tricyclo[3.3.1.13,7]dec-2-ylcarbamoyl)phenoxy]benzoic acid (pH not specified in the publication, temperature not specified in the publication) [Aggarwal 2010a]; 0.000381 mM for (4aR,6aS,7S,11aR)-1,4a,6a-trimethyl-N-(3-methylbutanoyl)-2-oxo-N-(propan-2-yl)hexadecahydro-1H-indeno[5,4-f]quinoline-7-carboxamide (pH not specified in the publication, temperature not specified in the publication) [Aggarwal 2010a]; 0.000381 mM for (4aR,6aS,7S,11aR)-4a,6a-dimethyl-N-(3-methylbutanoyl)-2-oxo-N-(propan-2-yl)hexadecahydro-1H-indeno[5,4-f]quinoline-7-carboxamide (pH not specified in the publication, temperature not specified in the publication) [Aggarwal 2010a]; 0.000387 mM for (17beta)-4-bromo-N-tert-butyl-3-oxoandrost-4-ene-17-carboxamide (pH not specified in the publication, temperature not specified in the publication) [Aggarwal 2010a]; 0.00041 mM for (4aR,6aS,7S)-4a,6a-dimethyl-2,5-dioxo-N-phenylhexadecahydro-1H-indeno[5,4-f]quinoline-7-carboxamide (pH not specified in the publication, temperature not specified in the publication) [Aggarwal 2010a]; 0.00042 mM for (4aR,6aS,7S)-N,4a,6a-trimethyl-2,5-dioxo-N-phenyl-2,4a,4b,5,6,6a,7,8,9,9a,9b,10,11,11a-tetradecahydro-1H-indeno[5,4-f]quinoline-7-carboxamide (pH not specified in the publication, temperature not specified in the publication) [Aggarwal 2010a]; 0.000437 mM for (17beta)-N-tert-butyl-3-oxo-4-sulfanylandrost-4-ene-17-carboxamide (pH not specified in the publication, temperature not specified in the publication) [Aggarwal 2010a]; 0.000459 mM for 8-chloro-4,4a,5,6-tetrahydro-3H-pyrido[1,2-a]quinolin-3-one (pH not specified in the publication, temperature not specified in the publication) [Aggarwal 2010a]; 0.00046 mM for (8a,9b,10x,14x)-N-tert-butyl-3-oxoestr-4-ene-17-carboxamide (pH not specified in the publication, temperature not specified in the publication) [Aggarwal 2010a]
IC50 in Homo sapiens: 0.00046 mM for 8-chloro-1,4,5,6-tetrahydrobenzo[f]quinolin-3(2H)-one (pH not specified in the publication, temperature not specified in the publication) [Aggarwal 2010a]; 0.000477 mM for (5aR,9aR,11aS)-1-(3,3-dimethylbutanoyl)-6,9a,11a-trimethyl-1,2,3,3a,3b,4,5,5a,6,9a,9b,10,11,11a-tetradecahydro-7H-indolo[5,4-f]quinolin-7-one (pH not specified in the publication, temperature not specified in the publication) [Aggarwal 2010a]; 0.00049 mM for 2-oxo-8-(prop-2-en-1-yl)-2H-chromen-7-yl benzoate (pH not specified in the publication, temperature not specified in the publication) [Aggarwal 2010a]; 0.000579 mM for 1-methyl-5-[4-[(E)-phenyldiazenyl]phenyl]piperidin-2-one (pH not specified in the publication, temperature not specified in the publication) [Aggarwal 2010a]; 0.00058 mM for (20E)-20-(hydroxyimino)pregn-4-en-3-one (pH not specified in the publication, temperature not specified in the publication) [Aggarwal 2010a]; 0.000582 mM for 2-methyl-N-phenyl-N-[(4aR,6aS,7S,11aR)-1,4a,6a-trimethyl-2-oxohexadecahydro-1H-indeno[5,4-f]quinolin-7-yl]propanamide (pH not specified in the publication, temperature not specified in the publication) [Aggarwal 2010a]; 0.000617 mM for 1-methyl-5-[4-[(E)-2-phenylethenyl]phenyl]piperidin-2-one (pH not specified in the publication, temperature not specified in the publication) [Aggarwal 2010a]; 0.00068 mM for 6-[4-[di(propan-2-yl)carbamoyl]phenyl]-3,4-dihydronaphthalene-2-carboxylic acid (pH not specified in the publication, temperature not specified in the publication) [Aggarwal 2010a]; 0.000709 mM for (17beta)-N-tert-butyl-3-oxo-4-sulfanylandrost-4-ene-17-carboxamide (pH not specified in the publication, temperature not specified in the publication) [Aggarwal 2010a]; 0.00075 mM for 6-[3-(N,N-dicyclohexylaminocarbonyl)phenyl]-3,4-dihydro-naphthalene-2-carboxylic acid (pH not specified in the publication, temperature not specified in the publication) [Aggarwal 2010a]; 0.00075 mM for (1S,9aR,11aS)-N,N-diethyl-9a,11a-dimethyl-7-oxo-2,3,3a,3b,4,5,7,8,9,9a,9b,10,11,11a-tetradecahydro-1H-cyclopenta[i]phenanthridine-1-carboxamide (pH not specified in the publication, temperature not specified in the publication) [Aggarwal 2010a]; 0.000765 mM for (5aR,9aR,11aS)-1-(3,3-dimethylbutanoyl)-9a,11a-dimethyl-1,2,3,3a,3b,4,5,5a,6,9a,9b,10,11,11a-tetradecahydro-7H-indolo[5,4-f]quinolin-7-one (pH not specified in the publication, temperature not specified in the publication) [Aggarwal 2010a]; 0.00081 mM for 6-[3-(N,N-dicyclohexylaminocarbonyl)phenyl]-3,4-dihydro-naphthalene-2-carboxylic acid (pH not specified in the publication, temperature not specified in the publication) [Aggarwal 2010a]
IC50 in Homo sapiens: 0.00084 mM for 4-(3-(4-(N-methylacetamido)phenyl) pentan-3-yl) phenyldibenzylcarbamate (pH not specified in the publication, temperature not specified in the publication) [Aggarwal 2010a]; 0.000913 mM for (7aS,8S,12aR)-8-[benzyl(phenyl)amino]-7a-methyl-5a,6,7,7a,8,9,10,10a,10b,11,12,12a-dodecahydrocyclopenta[f]pyrido[1,2-a]quinolin-2(1H)-one (pH not specified in the publication, temperature not specified in the publication) [Aggarwal 2010a]; 0.000981 mM for (17beta)-4-bromo-N-tert-butyl-3-oxoandrost-4-ene-17-carboxamide (pH not specified in the publication, temperature not specified in the publication) [Aggarwal 2010a]; 0.00099 mM for 8-allyl-7-hydroxycoumarin (pH not specified in the publication, temperature not specified in the publication) [Aggarwal 2010a]; 0.001 mM for (4aS,6aS,7S,11aS)-4a,6a-dimethyl-2-oxo-N,N-diphenyl-2,3,4,4a,5,6,6a,7,8,9,9a,10,11,11a-tetradecahydro-1H-indeno[4,5-h]isoquinoline-7-carboxamide (pH not specified in the publication, temperature not specified in the publication) [Aggarwal 2010a]; 0.001 mM for (17beta)-N-tert-butyl-4-chloro-3-oxoandrost-4-ene-17-carboxamide (pH not specified in the publication, temperature not specified in the publication) [Aggarwal 2010a]; 0.001 mM for N-pentyl-N-[(4aR,6aS,7S,11aR)-1,4a,6a-trimethyl-2-oxohexadecahydro-1H-indeno[5,4-f]quinolin-7-yl]butanamide (about, pH not specified in the publication, temperature not specified in the publication) [Aggarwal 2010a]; 0.001 mM for 5-bromo-N-pentyl-N-[(4aR,6aS,7S,11aR)-1,4a,6a-trimethyl-2-oxohexadecahydro-1H-indeno[5,4-f]quinolin-7-yl]pentanamide (about, pH not specified in the publication, temperature not specified in the publication) [Aggarwal 2010a]; 0.001 mM for N-(4-methoxycyclohexyl)-2-methyl-N-[(4aR,6aS,7S,11aR)-1,4a,6a-trimethyl-2-oxohexadecahydro-1H-indeno[5,4-f]quinolin-7-yl]propanamide (about, pH not specified in the publication, temperature not specified in the publication) [Aggarwal 2010a]; 0.001134 mM for (8a,9b,10x,14x)-N-tert-butyl-3-oxoestr-4-ene-17-carboxamide (pH not specified in the publication, temperature not specified in the publication) [Aggarwal 2010a]; 0.001218 mM for (4aR,6aS,7S,11aR)-4a,6a-dimethyl-N-(3-methylbutanoyl)-2-oxo-N-(propan-2-yl)hexadecahydro-1H-indeno[5,4-f]quinoline-7-carboxamide (pH not specified in the publication, temperature not specified in the publication) [Aggarwal 2010a]; 0.001218 mM for (4aR,6aS,7S,11aR)-1,4a,6a-trimethyl-N-(3-methylbutanoyl)-2-oxo-N-(propan-2-yl)-2,4a,4b,5,6,6a,7,8,9,9a,9b,10,11,11a-tetradecahydro-1H-indeno[5,4-f]quinoline-7-carboxamide (pH not specified in the publication, temperature not specified in the publication) [Aggarwal 2010a]
IC50 in Homo sapiens: 0.0013 mM for (4aR,10bR)-8-[(E)-2-(isoquinolin-4-yl)ethenyl]-4,10b-dimethyl-1,4,4a,5,6,10b-hexahydrobenzo[f]quinolin-3(2H)-one (pH not specified in the publication, temperature not specified in the publication) [Aggarwal 2010a]; 0.0013 mM for 7-[(3-methylbut-2-en-1-yl)oxy]-2H-chromen-2-one (pH not specified in the publication, temperature not specified in the publication) [Aggarwal 2010a]; 0.0014 mM for (4aR,10bR)-4,10b-dimethyl-8-[(E)-2-phenylethenyl]-1,4,4a,5,6,10b-hexahydrobenzo[f]quinolin-3(2H)-one (pH not specified in the publication, temperature not specified in the publication) [Aggarwal 2010a]; 0.001553 mM for (4aR,6aS,7S,11aR)-1,4a,6a-trimethyl-N-(3-methylbutanoyl)-2-oxo-N-(propan-2-yl)-2,4a,4b,5,6,6a,7,8,9,9a,9b,10,11,11a-tetradecahydro-1H-indeno[5,4-f]quinoline-7-carboxamide (pH not specified in the publication, temperature not specified in the publication) [Aggarwal 2010a]; 0.001553 mM for (4aR,6aS,7S,11aR)-4a,6a-dimethyl-N-(3-methylbutanoyl)-2-oxo-N-(propan-2-yl)-2,4a,4b,5,6,6a,7,8,9,9a,9b,10,11,11a-tetradecahydro-1H-indeno[5,4-f]quinoline-7-carboxamide (pH not specified in the publication, temperature not specified in the publication) [Aggarwal 2010a]; 0.00163 mM for (20E)-20-(hydroxyimino)pregn-4-en-3-one (pH not specified in the publication, temperature not specified in the publication) [Aggarwal 2010a]; 0.00169 mM for 5-(4-chlorophenyl)-1-methylpiperidin-2-one (pH not specified in the publication, temperature not specified in the publication) [Aggarwal 2010a]; 0.00195 mM for (21E)-21-(hydroxyimino)pregn-4-en-3-one (pH not specified in the publication, temperature not specified in the publication) [Aggarwal 2010a]; 0.002 mM for (7aS,8S,12aR)-7a-methyl-8-(phenylamino)-5a,6,7,7a,8,9,10,10a,10b,11,12,12a-dodecahydrocyclopenta[f]pyrido[1,2-a]quinolin-2(1H)-one (pH not specified in the publication, temperature not specified in the publication) [Aggarwal 2010a]; 0.0022 mM for (5aR,9aR,11aS)-1-(3,3-dimethylbutanoyl)-9a,11a-dimethylhexadecahydro-7H-indolo[5,4-f]quinolin-7-one (pH not specified in the publication, temperature not specified in the publication) [Aggarwal 2010a]; 0.002477 mM for 1-methyl-5-phenylpiperidin-2-one (pH not specified in the publication, temperature not specified in the publication) [Aggarwal 2010a]; 0.00336 mM for 5-(4-chlorophenyl)-1-methylpiperidine-2-thione (pH not specified in the publication, temperature not specified in the publication) [Aggarwal 2010a]; 0.004 mM for (6aS,8S,10aS,12aS)-8-hydroxy-1,10a,12a-trimethylhexadecahydronaphtho[2,1-f]quinolin-2(1H)-one (pH not specified in the publication, temperature not specified in the publication) [Aggarwal 2010a]
IC50 in Homo sapiens: 0.0046 mM for estra-4,9(11)-diene-3,17-dione (pH not specified in the publication, temperature not specified in the publication) [Aggarwal 2010a]; 0.00513 mM for 4,4a,5,6,7,8,9,10-octahydro-3H-pyrido[1,2-a]quinolin-3-one (pH not specified in the publication, temperature not specified in the publication) [Aggarwal 2010a]; 0.0063 mM for 4-(3-[[2,2-bis(4-chlorophenyl)-1,3-benzodioxol-5-yl]carbonyl]-2-methyl-1H-indol-1-yl)butanoic acid (pH not specified in the publication, temperature not specified in the publication) [Aggarwal 2010a]; 0.0065 mM for 1,4,5,6-tetrahydrobenzo[f]quinolin-3(2H)-one (pH not specified in the publication, temperature not specified in the publication) [Aggarwal 2010a]; 0.007 mM for (9aR,11aS)-1-(3,3-dimethylbutanoyl)-6,9a,11a-trimethyl-1,2,3,3a,3b,4,6,8,9,9a,9b,10,11,11a-tetradecahydro-7H-indolo[5,4-f]quinolin-7-one (pH not specified in the publication, temperature not specified in the publication) [Aggarwal 2010a]; 0.01 mM for (4aR,10bR)-8-chloro-4-methyl-1,4,4a,5,6,10b-hexahydrobenzo[f]quinolin-3(2H)-one (pH not specified in the publication, temperature not specified in the publication) [Aggarwal 2010a]; 0.012 mM for (6aR,7S,9aR,11aS)-7-hydroxy-1,9a,11a-trimethylhexadecahydro-2H-indeno[5,4-f]quinolin-2-one (pH not specified in the publication, temperature not specified in the publication) [Aggarwal 2010a]; 0.0123 mM for 5-(4-chlorophenyl)-1-methylpiperidin-2-one (pH not specified in the publication, temperature not specified in the publication) [Aggarwal 2010a]; 0.015 mM for (6aS,10aS,12aS)-1,10a,12a-trimethylhexadecahydronaphtho[2,1-f]quinoline-2,8-dione (pH not specified in the publication, temperature not specified in the publication) [Aggarwal 2010a]; 0.02 mM for 8-chloro-1,2,5,6,6a,7,8,9,10,10a-decahydro-3H-pyrido[1,2-a]quinolin-3-one (pH not specified in the publication, temperature not specified in the publication) [Aggarwal 2010a]; 0.04 mM for (8R,9aS,11aS)-1,9a,11a-trimethyl-2-oxo-N,N-di(propan-2-yl)hexadecahydro-1H-indeno[5,4-f]quinoline-8-carboxamide (pH not specified in the publication, temperature not specified in the publication) [Aggarwal 2010a]; 0.000000063 mM for (5alpha,6alpha)-20-oxo-5,6-epoxypregn-16-en-3-yl acetate (pH not specified in the publication, temperature not specified in the publication) [Aggarwal 2010b]; 0.000000063 mM for (16beta)-16-methyl-3,20-dioxopregna-4,6-dien-17-yl acetate (pH not specified in the publication, temperature not specified in the publication) [Aggarwal 2010b]; 0.000000065 mM for 6,20-dioxopregna-4,16-dien-3-yl acetate (pH not specified in the publication, temperature not specified in the publication) [Aggarwal 2010b]
IC50 in Homo sapiens: 0.00000007 mM for 6,20-dioxopregna-4,16-dien-3-yl benzoate (pH not specified in the publication, temperature not specified in the publication) [Aggarwal 2010b]; 0.000000079 mM for (16beta)-16-methyl-3,20-dioxopregna-4,6-dien-17-yl butanoate (pH not specified in the publication, temperature not specified in the publication) [Aggarwal 2010b]; 0.0000005 mM for (2R,3R,10aR,12aS)-2,10a,12a-trimethyl-1,8-dioxo-3-phenyl-1,2,3,4,4a,4b,8,9,10,10a,10b,11,12,12a-tetradecahydrochrysen-2-yl (2-fluorophenyl)acetate (pH not specified in the publication, temperature not specified in the publication) [Aggarwal 2010b]; 0.0000007 mM for (2R,3R,10aR,12aS)-2,10a,12a-trimethyl-1,8-dioxo-3-phenyl-1,2,3,4,4a,4b,8,9,10,10a,10b,11,12,12a-tetradecahydrochrysen-2-yl (3-fluorophenyl)acetate (pH not specified in the publication, temperature not specified in the publication) [Aggarwal 2010b]; 0.00000085 mM for pregna-4,16-diene-3,6,20-trione (pH not specified in the publication, temperature not specified in the publication) [Aggarwal 2010b]; 0.0000012 mM for (16beta)-16-methyl-3,20-dioxopregna-4,6-dien-17-yl phenylacetate (pH not specified in the publication, temperature not specified in the publication) [Aggarwal 2010b]; 0.0000049 mM for (4alpha,5alpha)-3,20-dioxo-4,5-epoxypregnan-17-yl 4-bromobenzoate (pH not specified in the publication, temperature not specified in the publication) [Aggarwal 2010b]; 0.00001 mM for 3,20-dioxopregna-4,6-dien-17-yl phenylcarbamate (pH not specified in the publication, temperature not specified in the publication) [Aggarwal 2010b]; 0.00001 mM for 6,20-dioxopregna-4,16-dien-3-yl 3-iodopropanoate (pH not specified in the publication, temperature not specified in the publication) [Aggarwal 2010b]; 0.000013 mM for (4alpha,5alpha)-3,20-dioxo-4,5-epoxypregnan-17-yl benzoate (pH not specified in the publication, temperature not specified in the publication) [Aggarwal 2010b]; 0.000014 mM for 6,20-dioxopregna-4,16-dien-3-yl 3-chloropropanoate (pH not specified in the publication, temperature not specified in the publication) [Aggarwal 2010b]; 0.000018 mM for 6,20-dioxopregna-4,16-dien-3-yl 3-bromopropanoate (pH not specified in the publication, temperature not specified in the publication) [Aggarwal 2010b]; 0.000026 mM for 3,20-dioxopregna-4,6-dien-17-yl 4-fluorobenzoate (pH not specified in the publication, temperature not specified in the publication) [Aggarwal 2010b]; 0.000031 mM for 3,20-dioxopregna-4,6-dien-17-yl 4-bromobenzoate (pH not specified in the publication, temperature not specified in the publication) [Aggarwal 2010b]

Enzyme: EC 1.3.99.5: 3-oxo-5alpha-steroid 4-dehydrogenase (acceptor).

References:
[Aggarwal 2010a] Aggarwal, S.; Thareja, S.; Verma, A.; Bhardwaj, T.R.; Kumar, M. An overview on 5alpha-reductase inhibitors (2010), Steroids, 75, 109-153.
[Aggarwal 2010b] Aggarwal, S.; Thareja, S.; Bhardwaj, T.R.; Kumar, M. Self-organizing molecular field analysis on pregnane derivatives as human steroidal 5alpha-reductase inhibitors (2010), Steroids, 75, 411-418.